A compound

Properties:
* Formula: C12H11NO2
* Exact mass: 201.079
* Mol weight: 201.2212

Classification:
* Pesticides > Pesticides > Fungicides > Amide fungicides

Name of this compound: Fenfuram
KEGG compound C18833

Cross-references:
* CAS: 24691-80-3
* PubChem: 124489507
* ChEBI: 81994
